MNXR193909: reaction in the MetaNetX namespace

Reaction: 2-amino-Delta(2)-thiazoline-4-carboxylic acid (MNXM101610) + H2O (WATER) = N-carbamoyl-L-cysteine (MNXM19691) + H(+) (MNXM1)
Mass and charge balanced.
Compounds:
- 2-amino-Delta(2)-thiazoline-4-carboxylic acid (MNXM101610; chebi:64777), C4H6N2O2S, charge 0, SMILES NC1=NC(C(=O)O)CS1
- H2O (WATER; mnx:WATER), H2O, charge 0, SMILES [H]O[H]
- N-carbamoyl-L-cysteine (MNXM19691; chebi:64772), C4H7N2O3S, charge -1, SMILES NC(=O)N[C@@H](CS)C(=O)[O-]
- H(+) (MNXM1; mnx:PROTON), H, charge 1, SMILES [H+]

The same reaction in each source database:
- MetaCyc RXN-22428: 2-amino-Delta2-thiazoline-4-carboxylate + H2O => N-carbamoyl-L-cysteine + H+
